ATP6V1C1
Type: protein
Organism: Homo sapiens
Identifier: P21283
Protein name: V-type proton ATPase subunit C 1

Curated causal relations that act on it:
TFE3 (Transcription factor E3) increases the expression of ATP6V1C1 by transcriptional regulation (indirect).
  Evidence (PMID 24448649): Overexpression of TFE3 in ARPE-19 cells increased the mRNA abundance of 16 of the 17 genes tested, including those encoding several subunits of the v-ATPase (ATP6V0B1, ATP6V0D1, ATP6V0D2, and ATP6V1C1), lysosomal transmembrane proteins (CD63, CLCN7, CLCN3, LAMP1, and MCOLN1), and lysosomal hydrolases (GAA, GBA, GLA, CTSA, CTSD, CTSF, CTSS, and HEXA) (Fig. 5A). Western blotting confirmed the increase in several lysosomal proteins including LAMP1, RagC (encoded by RRAGC), cathepsin D (encoded by CTSD), and ATP6V1C1 in TFE3-overexpressing cells (fig. S5A).